USP44: pathway-derived functional interactions
Reactome functional interaction network. Organism: Homo sapiens.

USP44 is functionally linked, without direction, to [same complex] CDC20.